OptFlux repository model iCM925: Starch and sucrose metabolism
Organism: an organism that the file does not name
11 reactions and 19 genes.

1. Amylomaltase (maltotriose) (AMALT1), EC 2.4.1.25
   malt + malttr → glc-D + maltttr  (cytoplasm)
   Genes: Cbei_0864 or Cbei_0233

2. MPPGH
   h2o + malt6p ⇌ g6p + glc-D  (cytoplasm)
   Genes: Cbei_4984 or Cbei_5018

3. Beta-fructofuranosidase (FFSD), EC 3.2.1.26
   h2o + suc6p ⇌ fru + g6p  (cytoplasm)
   Genes: Cbei_3877 or Cbei_5010 or Cbei_3773

4. DGGHL
   celb + h2o → 2 glc-D  (cytoplasm)
   Genes: Cbei_3814 or Cbei_4566

5. GNGH
   cel + h2o → glc-D  (cytoplasm)
   Genes: Cbei_3814 or Cbei_4566

6. Alpha glucosidase (MALT), EC 3.2.1.20
   h2o + malt → 2 glc-D  (cytoplasm)
   Genes: Cbei_4655 or Cbei_4653 or Cbei_1443

7. Trehalose-6-phosphate hydrolase (TRE6PH), EC 3.2.1.122, 3.2.1.93
   h2o + tre6p → g6p + glc-D  (cytoplasm)
   Genes: Cbei_2321

8. GLCSYLT
   2 pi + 2 strch → 2 amyls + 2 g1p  (cytoplasm)
   Genes: Cbei_0865 or Cbei_4907

9. GLUCT
   2 amyls → strch  (cytoplasm)
   Genes: Cbei_4909

10. Glucose-1-phosphate adenylyltransferase (GLGC), EC 2.7.7.27
   atp + g1p + h → adpglc + ppi  (cytoplasm)
   Genes: Cbei_4904 or Cbei_4905

11. OPGLCSYLT
   adpglc → adp + amyls + h  (cytoplasm)
   Genes: Cbei_4908